beta-Cyclodextrins
organism not stated, Comparative Toxicogenomics Database, MeSH D047392

Effects on cell and tissue processes:
- beta-Cyclodextrins affects response to toxic substance (PMID 23201439, 23906718)
